Phosphorylated protein SIC1 (Protein SIC1, SIC1, UniProt P38634)

Organism: Saccharomyces cerevisiae S288C
Modifications: Phosphate on SIC1

Function
Cyclin-dependent kinase inhibitor (CKI); inhibitor of Cdc28-Clb kinase complexes that controls G1/S phase transition, preventing premature S phase and ensuring genomic integrity; phosphorylated by Clb5/6-Cdk1 and Cln1/2-Cdk1 kinase which regulate timing of Sic1p degradation; phosphorylation targets Sic1p for SCF(CDC4)-dependent turnover; functional homolog of mammalian Kip1. - Yeast Genome

Regulation
Mitogen-activated protein kinase HOG1 activates (+) Phosphorylated protein SIC1
Phosphorylated protein SIC1 activates (+) S-phase entry cyclin-5
Phosphorylated protein SIC1 inhibits (-) S-phase entry cyclin-6
Phosphorylated protein SIC1 inhibits (-) S-phase entry cyclin-5
Phosphorylated protein SIC1 inhibits (-) Cyclin-dependent kinase 1